Possible Homo sapiens genes, matched automatically to the figure's text: SRC, PLCG1, VEGFA

Caption: Negative regulation and fine-tuning of VEGFR2-mediated signaling pathways. a VE-PTP regulates TIE2 and VEGFR2 dephosphorylation to balance angiogenic signaling and support vessel integrity. Activin A enhances VE-PTP expression and reduces VEGF-induced permeability, which may help control excessive vessel leakage in conditions such as diabetic retinopathy. b PTP1B regulates VEGFR2 signaling by binding to its cytoplasmic domain and dephosphorylating it, thereby acting as a negative regulator. c SHP1 acts as a negative regulator of VEGFR2 by dephosphorylating key tyrosine residues (Y996, Y1059, and Y1175) essential for endothelial cell proliferation. d TSP-1 modulates VEGFR2 activity by binding to CD36 and recruiting SHP1, which dephosphorylates VEGFR2 at Y1175. This action suppresses VEGF signaling and inhibits angiogenesis. e Notch signaling coordinates angiogenesis by balancing the roles of tip and stalk cells. Dll4 on tip cells activates Notch in stalk cells, reducing VEGFR expression and VEGF sensitivity to stabilize newly formed vessels. Fringe, a glycosyltransferase in stalk cells, enhances Dll4-Notch signaling, further reducing VEGFR levels and reinforcing stalk cell quiescence. Meanwhile, Jagged1 counteracts Dll4 by modulating Notch in stalk cells, allowing some cells to remain responsive to VEGF, supporting sprouting. This interplay ensures selective sprouting while maintaining vessel stability. Notably, the Notch-VEGFR3 pathway can also promote angiogenesis independently of VEGF-A/VEGFR2. VE-PTP vascular endothelial protein tyrosine phosphatase, VEGFR vascular endothelial growth factor receptor, PTP1B protein tyrosine phosphatase 1B, SHP-1 Src homology 2 domain-containing phosphatase-1, TSP-1 Thrombospondin-1. Created in BioRendender.com
Paper: Vascular endothelial growth factor signaling in health and disease: from molecular mechanisms to therapeutic perspectives. Chunsik Lee, et al. Signal Transduct Target Ther. 2025;10(NA). PMC12086256, F7
Pathway figure: Negative regulation and fine-tuning of VEGFR2-mediated signaling pathways
